Pathway: heme A biosynthesis
Organism: Acidiphilium cryptum (strain JF-5)

Class: Porphyrin-containing compound metabolism

Sub-pathway: heme A from heme O
Step 1 of 1: Heme A synthase 1, gene ctaA1 (Acry_1224), UniProt A5FXV3, EC 1.17.99.9
  Fe(II)-heme o + 2 A + H2O => Fe(II)-heme a + 2 AH2 [RHEA:63388]
  Cofactors: heme b
  Location: Cell membrane; Multi-pass membrane protein
  Function: Catalyzes the conversion of heme O to heme A by two successive hydroxylations of the methyl group at C8. The first hydroxylation forms heme I, the second hydroxylation results in an unstable dihydroxymethyl group, which spontaneously dehydrates, resulting in the formyl group of heme A.
  Evidence for the pathway: by sequence model
Step 1 of 1: Heme A synthase 2, gene ctaA2 (Acry_1225), UniProt A5FXV4, EC 1.17.99.9
  Fe(II)-heme o + 2 A + H2O => Fe(II)-heme a + 2 AH2 [RHEA:63388]
  Cofactors: heme b
  Location: Cell membrane; Multi-pass membrane protein
  Function: Catalyzes the conversion of heme O to heme A by two successive hydroxylations of the methyl group at C8. The first hydroxylation forms heme I, the second hydroxylation results in an unstable dihydroxymethyl group, which spontaneously dehydrates, resulting in the formyl group of heme A.
  Evidence for the pathway: by sequence model
